Transcriptional regulator MraZ (mraZ, UniProt P22186)

Organism: Escherichia coli K-12
Copies in the complex: 12

Reactions it takes part in:
Transcriptional regulator MraZ => Transcriptional regulator MraZ

Regulation:
Transcriptional regulator MraZ inhibits (-) Promoter

Function:
Negatively regulates its own expression and that of the subsequent genes in the proximal part of the division and cell wall (dcw) gene cluster. Acts by binding directly to DNA. May also regulate the expression of genes outside the dcw cluster.